SynGO synapse annotation of Eif2s1
GO-CAM causal activity model. Organism: Mus musculus.
Rationale: The protein co-purifies with post-synaptic densities in a purification scheme starting from juvenile mouse hippocampus, and is identified by mass spectrometry. - The protein is listed in Sup.Table S12 tab "other fractions". 19/09/2018 Pim - Protein mentioned on row 2115 of Suppl.Table.12. Experimental description: "juvenile mouse hippocampus"

Annotated activities:
1. activity of Eif2s1 [cell fractionation, mass spectrometry: PMID 25211037]
   occurs in: synapse (part of hippocampal formation) [PMID 25211037]

Gene products: Eif2s1